Relations between molecules in a Homo sapiens pathway from PathBank.
The pairs below are inferred automatically from reactions and complexes. Any citations are for those, not for the pair itself.

- Each of ABCC8, ABCC9, KCNA5, KCND3, KCNE1, KCNE2, KCNH2, KCNIP2, KCNJ11, KCNJ2, KCNJ3, KCNJ4, KCNJ5, KCNJ8, KCNK1, KCNQ1 catalyses a step that precedes the step catalysed by ATP1A1, ATP1A2, ATP1A3, ATP1A4, ATP1B1, ATP1B2, ATP1B3, FXYD2 [PMID 2430951, 2477373, 2559024, 2838329, 8798450, 8918259 and 64 more]; HCN4.
- Each of ALG10B, SNTA1, SNTB1, SNTB2 catalyses a step that precedes the step catalysed by ATP1A1, ATP1A2, ATP1A3, ATP1A4, ATP1B1, ATP1B2, ATP1B3, FXYD2, HCN4.
- Each of ATP1A1, ATP1A2, ATP1A3, ATP1A4, ATP1B1, ATP1B2, ATP1B3, FXYD2 catalyses a step that precedes the step catalysed by ABCC8, ABCC9, KCNA5, KCND3, KCNE1, KCNE2, KCNH2, KCNIP2, KCNJ11, KCNJ2, KCNJ3, KCNJ4, KCNJ5, KCNJ8, KCNK1, KCNQ1 [PMID 2430951, 2477373, 2559024, 2838329, 8798450, 8918259 and 64 more]; ALG10B, SNTA1, SNTB1, SNTB2; DLG1, SCN5A, SCNN1A, SCNN1B, SCNN1D, SCNN1G [PMID 1309946, 1325650, 2430951, 2477373, 2559024, 2838329 and 51 more]; SLC8A1 [PMID 1374913, 2430951, 2477373, 2559024, 2838329, 8021246 and 12 more].
- Each of CACNA1C, CACNA2D2, CACNB1, TRPV5 catalyses a step that precedes the step catalysed by RYR2; SLC8A1 [PMID 1309948, 1374913, 2457808, 2844759, 5961668, 6218823 and 54 more].
- Each of CACNA1G, CACNA1H catalyses a step that precedes the step catalysed by RYR2, SLC8A1.
- Each of DLG1, SCN5A, SCNN1A, SCNN1B, SCNN1D, SCNN1G catalyses a step that precedes the step catalysed by ATP1A1, ATP1A2, ATP1A3, ATP1A4, ATP1B1, ATP1B2, ATP1B3, FXYD2 [PMID 1309946, 1325650, 2430951, 2477373, 2559024, 2838329 and 51 more]; HCN4.
- HCN4 catalyses a step that precedes the step catalysed by ABCC8, ALG10B, DLG1, KCNA5, KCND3, KCNE1, KCNE2, KCNH2, KCNIP2, KCNJ2, KCNJ3, KCNJ4, KCNJ5, KCNJ8, KCNK1, KCNQ1, SCN5A, SCNN1A, SCNN1B, SCNN1D, SCNN1G, SLC8A1, SNTA1, SNTB1, SNTB2; ABCC9, KCNJ11 [PMID 9023774, 9230439, 9452476, 9831708, 10025409, 10219239 and 55 more].
- SLC8A1 catalyses a step that precedes the step catalysed by ATP1A1, ATP1A2, ATP1A3, ATP1A4, ATP1B1, ATP1B2, ATP1B3, FXYD2 [PMID 1374913, 2430951, 2477373, 2559024, 2838329, 8021246 and 12 more]; CACNA1C, CACNA2D2, CACNB1, TRPV5 [PMID 1309948, 1374913, 2457808, 2844759, 5961668, 6218823 and 54 more]; CACNA1G, CACNA1H, HCN4.
- Each of ABCC8, ABCC9, KCNA5, KCND3, KCNE1, KCNE2, KCNH2, KCNIP2, KCNJ11, KCNJ2, KCNJ3, KCNJ4, KCNJ5, KCNJ8, KCNK1, KCNQ1 controls transport of the chemical potassium(1+) [PMID 9023774, 9230439, 9452476, 9831708, 10025409, 10219239 and 51 more].
- Each of ALG10B, DLG1 controls transport of the chemical potassium(1+).
- Each of ATP1A1, ATP1A2, ATP1A3, ATP1A4, ATP1B1, ATP1B2, ATP1B3 controls transport of the chemical sodium(1+) [PMID 2430951, 2477373, 2559024, 2838329, 8798450, 8918259 and 7 more]; potassium(1+) [PMID 2430951, 2477373, 2559024, 2838329, 8798450, 8833915 and 10 more].
- Each of CACNA1C, CACNA2D2 controls transport of the chemical calcium(2+) [PMID 1309948, 2457808, 2844759, 5961668, 6218823, 7641683 and 63 more].
- Each of CACNA1G, CACNA1H controls transport of the chemical calcium(2+).
- Each of CACNB1, TRPV5 controls transport of the chemical calcium(2+) [PMID 1309948, 2457808, 2844759, 5961668, 6218823, 8107964 and 49 more].
- FXYD2 controls transport of the chemical potassium(1+), sodium(1+) [PMID 2430951, 2477373, 2559024, 2838329, 8798450, 8918259 and 7 more].
- HCN4 controls transport of the chemical sodium(1+); potassium(1+) [PMID 9023774, 9230439, 9452476, 9831708, 10025409, 10219239 and 51 more].
- RYR2 controls transport of the chemical calcium(2+) [PMID 2298749, 2321095, 2536303, 7588753, 8809036, 9395096 and 10 more].
- Each of SCN5A, SCNN1A, SCNN1B, SCNN1D, SCNN1G controls transport of the chemical sodium(1+) [PMID 1309946, 1325650, 7720699, 8626462, 8987816, 9037075 and 38 more].
- SLC8A1 controls transport of the chemical calcium(2+), sodium(1+) [PMID 1374913, 8021246, 12406570, 20298697, 26421717].
- Each of SNTA1, SNTB1, SNTB2 controls transport of the chemical sodium(1+).
- Found in complexes with one another: ATP1A1, ATP1A2, ATP1A3, ATP1A4, ATP1B1, ATP1B2, ATP1B3, FXYD2 [PMID 14681455, 18075585, 19542013, 21228272, 25772291, 35803952 and 1 more].
- Found in complexes with one another: ABCC8, ABCC9, KCNJ11, KCNJ8 [PMID 9182806, 9382894, 9488482, 9831708, 10194514, 14681455 and 6 more].
- Found in complexes with one another: SCN5A, SNTA1, SNTB1, SNTB2 [PMID 14681455, 19899002, 29068540].
- Found in complexes with one another: ALG10B, KCNE2, KCNH2 [PMID 10219239, 14681455].
- Found in complexes with one another: CACNA1C, CACNA2D2, CACNB1.
- Found in complexes with one another: CACNA1G, CACNA1H.
- Found in complexes with one another: DLG1, KCNA5.
- Found in complexes with one another: KCND3, KCNIP2.
- Found in complexes with one another: KCNE1, KCNQ1 [PMID 12623297, 14681455, 20974964, 25037568].
- Found in complexes with one another: KCNJ2, KCNJ4.
- Found in complexes with one another: KCNJ3, KCNJ5 [PMID 9478984, 9765280, 14681455].
- Found in complexes with one another: TPM1, TPM2.

Genes (45): ABCC8, ABCC9, ALG10B, ATP1A1, ATP1A2, ATP1A3, ATP1A4, ATP1B1, ATP1B2, ATP1B3, CACNA1C, CACNA1G, CACNA1H, CACNA2D2, CACNB1, DLG1, FXYD2, HCN4, KCNA5, KCND3, KCNE1, KCNE2, KCNH2, KCNIP2, KCNJ11, KCNJ2, KCNJ3, KCNJ4, KCNJ5, KCNJ8, KCNK1, KCNQ1, RYR2, SCN5A, SCNN1A, SCNN1B, SCNN1D, SCNN1G, SLC8A1, SNTA1, SNTB1, SNTB2, TPM1, TPM2, TRPV5
Small molecules (3): calcium(2+); potassium(1+); sodium(1+)

Pathway: Dobutamine Action Pathway